EPHA
Organism: Homo sapiens
Source: CellChatDB, pathway

Members (13):
- EFNA1, EFNA2, EFNA3, EFNA4, EFNA5, EPHA1, EPHA2, EPHA3, EPHA4, EPHA5, EPHA7, EPHA8, EPHB2